MIR4497 (Homo sapiens): relations recorded in Comparative Toxicogenomics Database

MIR4497 is affected by 17beta-estradiol [PMID 30328349]; baicalein [PMID 33838155]; chromium(6+) [PMID 35101437]; progesterone [PMID 30328349]; sodium arsenite [PMID 29207610].